ZDS1 regulon
Saccharomyces cerevisiae S288c, YEASTRACT+

Systematic name: YMR273C
Product: Zds1p
Targets: 392 genes: 0 with DNA binding evidence, 392 with expression evidence, 0 with both
Sign: positive means that the factor raises the gene's expression

Microarray analysis - WT vs TF Deletion (indirect evidence; Reimand 2010, PMID 20385592). Strain BY4741; S288C; R1158. Condition: Standard YPD conditions Dataset ewxtracted from The Longhorn Array Database (LAD). Transcription factor gene deletion. Genes positively regulated (224):
SEO1, VID24, ADH5, GDT1, PGI1, YBR197C, YBR220C, TSC10, SSH1, HMLALPHA1, YCL065W, APA1, FUS1, LEU2, ILV6, PGK1, YCR013C, YCR023C, MATALPHA1, YCR041W, THR4, YIH1, SOL2, ABP1, MFG1,
SSB1, VCX1, NOP1, RPL4B, TMS1, SWF1, HOM2, CWC15, ATO3, YDR401W, NPL3, SAM2, ECM10, URA3, MMS21, MIG3, FCY2, YER152C, OXA1, PDA1, TUB2, SAD1, YFR018C, CSS2, DUG1,
DOC1, HAP2, YGL199C, YIP4, ARC1, MF(ALPHA)2, YGL072C, SDS23, YGL039W, SCW11, ERG4, ORM1, TPC1, TEL2, CYS4, RNR4, TYS1, TDH3, ENO1, SCW4, ZUO1, ARN2, GUT1, THR1, ERC1,
DMA1, EPT1, CHS7, DSE2, ENO2, GPI16, ERG9, YHR214W, YHR214W-A, SUC2, RRD1, POR2, LYS12, YIR016W, LYS1, RPE1, YJL118W, SAG1, TDH2, YJR037W, TAH11, MNN14, TDA4, STE24, YJR146W,
HMS2, BAT2, SDS22, STE3, YKL177W, ZRT3, PIR1, AVT3, YKL118W, IXR1, UTH1, PTR2, POM33, DPS1, PSR1, ADE16, AFB1, YLR041W, ERG3, ALT1, SAM1, THI7, CTS1, YLR302C, MET17,
YLR339C, RPP0, ELO3, YLR374C, YLR379W, MRPL4, SST2, ERG13, PGA3, ATR1, TUB1, IMD4, SUR7, PLB2, ADH3, MRPS8, YMR194C-A, GAS3, SCS7, ZDS1, CAT8, ADH2, ERR3, KRE1, MCK1,
PRM1, MET2, LYP1, YIF1, CWC25, INN1, DMA2, EOS1, NIS1, SUN4, YNL057W, POR1, LAP2, YNR042W, MVD1, AGA1, PFK27, MCH4, MDY2, ADH1, TIR2, AKR2, MSA1, LPX1, OST3,
YOR097C, VPS17, YRM1, THI72, MCT1, WTM2, PMT3, PYK2, MEK1, FEX1, ERR1, ERR2, FEX2, YAH1, YPL251W, RBD2, MF(ALPHA)1, PXA1, SSU1, GPI2, TIM50, LGE1, DIG1, PHO85, VMA13,
SMK1, GLD1, JIP5, SGE1, PTA1, CYC3, FUN26, DEP1, CYS3, MDM10, YAR064W, YAR068W, HEK2, IPP1, RPL4A, TIP1, TEC1, PRY1, TDH1, IMP21, YGR109W-A, LYS21, YAL069W, YIL082W

Microarray analysis - WT vs TF Deletion (indirect evidence; Reimand 2010, PMID 20385592). Strain BY4741; S288C; R1158. Condition: Standard YPD conditions Dataset ewxtracted from The Longhorn Array Database (LAD). Transcription factor gene deletion. Genes negatively regulated (168):
PHO5, GPX2, BUD3, RIM1, HMRA1, YCR097W-A, RPL35A, RPL41A, RPL35B, RPL41B, RPP1A, RPL31A, RPS29B, USO1, EMC10, HTB1, PHM6, TIM11, FRQ1, LSM6, RPS17B, MFA1, RPL27B, MNN1, SBH2,
CAJ1, ISD11, ALD5, RPL23B, RPS26B, RPL22B, STE2, BUD27, HSP12, RPL29, COX13, RPS26A, RPL28, YGL102C, SEH1, AGA2, RPL24A, RPL30, LEU1, RPS25A, RPL26B, ACB1, YGR050C, CLB1, RPS23A,
RPL24B, TIM13, TRX2, PXR1, TIM10, RPL27A, CUP1-1, CUP1-2, NOP10, SPL2, RPL42B, RPC10, BAT1, RPL40A, EMC5, SNL1, BAR1, URM1, FLO11, BUD19, RPS21B, TMH11, RPL43B, TIM8, URA1,
STE6, KDX1, ELF1, RPS27A, OAC1, RPS21A, RPL40B, SNF7, COX12, TRX1, FCF2, OSW2, RPL22A, BUD28, SPC3, YLR125W, SMD3, RPS31, RPL37A, SSP120, RPS30A, RPL38, RPS25B, GAS2, RPL26A,
DIC1, YLR349W, RPS29A, COX8, URA4, RPN13, YML108W, YML089C, YML082W, ATP18, SPC2, RPS18B, RPS17A, MRPL39, SDD2, RPL36A, RPS10B, COX7, TIF11, MRPL33, ATX1, SUI1, MRX7, RPL42A, YNL150W,
PGA2, LSM7, YNL146W, NOP15, TOM7, HHF2, CSS3, NOP8, RIB4, RPL25, MDH2, ZEO1, ATP19, YOR008C-A, HSP10, TOM6, BUD21, RPS30B, SLK19, RPB10, YOR225W, ISU2, RPL33B, TMA16, RBL2,
RDL1, RPS10A, YOR309C, YOR345C, GDH1, ATP15, CHP1, TCO89, DAP1, NOP53, RPL33A, YPL142C, DSS4, ATP20, RPL43A, LSM2, HHF1, EXO70
